SEPTIN8 (septin 8)
Signalling relations curated in SPIKE. Organism: Homo sapiens.

- Interacts with: SEPTIN5 (Y2H) [PMID 16767699, 17145710]; SEPTIN2 (Y2H) [PMID 17145710, 17353931]